Caspase9 activation signaling ( TNFR1 signaling pathway )
Source: INOH, through Pathway Commons. Organism: Homo sapiens.
These relations were computed from reaction records, so a cited paper may support only one of the underlying steps. Where INOH names a whole class, such as kinases, every member is listed, tested or not.

Network:
Found in complexes with one another: APAF1, CASP9, CYCS [PMID 10692394, 11406413, 14681455, 14744432, 16200196, 16271896 and 3 more].

Genes (3): APAF1, CASP9, CYCS